Equation: chondroitin beta-D-glucuronate + n 3'-phosphoadenylyl sulfate = chondroitin 4'-sulfate + n adenosine 3',5'-bisphosphate + n H(+)
Left side:
- chondroitin beta-D-glucuronate: POLYMER:9827; formula H2O(C14H20NO11)n, charge (0)(-1)n; polymer of CHEBI:57652
- n x 3'-phosphoadenylyl sulfate [3'-phosphonato-5'-adenylyl sulfate(4−)]: CHEBI:58339; formula C10H11N5O13P2S, charge -4; SMILES Nc1ncnc2c1ncn2[C@@H]1O[C@H](COP(=O)([O-])OS(=O)(=O)[O-])[C@@H](OP(=O)([O-])[O-])[C@H]1O
Right side:
- chondroitin 4'-sulfate: POLYMER:9829; formula H2O(C14H19NO14S)n, charge (0)(-2)n; polymer of CHEBI:58422
- n x adenosine 3',5'-bisphosphate [adenosine 3',5'-bismonophosphate(4−)]: CHEBI:58343; formula C10H11N5O10P2, charge -4; SMILES Nc1ncnc2c1ncn2[C@@H]1O[C@H](COP(=O)([O-])[O-])[C@@H](OP(=O)([O-])[O-])[C@H]1O
- n x H(+) [hydron]: CHEBI:15378; formula H, charge 1; SMILES [H+]
Status: approved, chemically balanced.

Enzymes curated in Swiss-Prot (9 proteins, 6 organisms):
- Caenorhabditis elegans: chst-1 (Q09272; experimental; PMID:27645998, PMID:27703236)
- Homo sapiens (Human): CHST13 (Q8NET6; experimental; PMID:12080076); CHST11 (Q9NPF2; experimental; PMID:10781601, PMID:11056388); CHST12 (Q9NRB3; experimental; PMID:10781601)
- Mus musculus (Mouse): Chst12 (Q99LL3); Chst11 (Q9JME2; experimental; PMID:10722746)
- Danio rerio (Zebrafish) (Brachydanio rerio): chst11 (Q7T3S3)
- Rattus norvegicus (Rat): Chst11 (P69478)
- Xenopus laevis (African clawed frog): chst12 (Q5XHM7)

Literature: PMID:11056388, PMID:10722746, PMID:10781601, PMID:12080076

Enzyme classification: EC 2.8.2.5, chondroitin 4-sulfotransferase
Gene Ontology function: GO:0047756 chondroitin 4-sulfotransferase activity
Cross-references: MetaCyc CHONDROITIN-4-SULFOTRANSFERASE-RXN; KEGG R02180
Rhea entry RHEA:16101.
